cdk5 (ZFIN:ZDB-GENE-010131-2)
GO-CAM causal activity model. Organism: Danio rerio.

Annotated activities:
- cdk5 has cyclin-dependent protein serine/threonine kinase activity [PMID 19523926]
- cdk5 has histone kinase activity [PMID 16911583]
- cdk5 acts causally upstream of or within negative regulation of neuron apoptotic process [PMID 16911583]
- cdk5 acts causally upstream of or within neuron differentiation [PMID 18753621]
- cdk5 acts causally upstream of or within retina layer formation [PMID 18753621]
- cdk5 acts causally upstream of or within embryonic retina morphogenesis in camera-type eye [PMID 18753621]
- cdk5 acts causally upstream of or within peripheral nervous system neuron development [PMID 17178437]
- cdk5 acts causally upstream of or within optic nerve formation [PMID 18753621]
- cdk5 acts causally upstream of or within central nervous system neuron development [PMID 19523926]